Proposed mechanism underlying TRIM32 in enhancing neuronal ferroptosis after SCI
TRIM32 promotes neuronal ferroptosis by enhancing K63-linked ubiquitination and subsequent p62-selective autophagic degradation of GPX4. Xin Zhou, et al. Int J Biol Sci. 2025;21(3). PMC11781169, F7

Proposed mechanism underlying TRIM32 in enhancing neuronal ferroptosis after SCI. TRIM32 promotes K63-linked ubiquitination of GPX4 at K107, thereby enhancing p62-GPX4 interaction and leading to p62-dependent selective autophagic degradation of GPX4. ROS-ATM-Chk2 signaling pathway phosphorylates TRIM32 at S55, leading to GPX4 degradation and subsequent neuronal ferroptosis after SCI, suggesting a positive feedback loop between ROS and TRIM32. In the absence of TRIM32, GPX4 protein is stabilized and neuronal ferroptosis is inhibited, leading to better locomotor functional recovery after SCI

Text mining of the figure suggests these Homo sapiens genes: TRIM32, ATM, GPX4
